Lipoate metabolism in Acetobacter fabarum
Subsystem of Ankrah2021 - Genome scale metabolic model of Drosophila gut microbe Acetobacter fabarum (BioModels MODEL2002040002), a genome-scale metabolic model of Acetobacter fabarum. It holds 2 reactions and 2 genes.

- H+ + Octanoyl-ACP (n-C8:0ACP) → acyl carrier protein + octanoate (protein bound) in the cytoplasm. Lipoyl(octanoyl) transferase, encoded by HK20_01015.
- [4Fe-4S] iron-sulfur cluster + 2 S-Adenosyl-L-methionine + H+ + NAD+ + octanoate (protein bound) → [2Fe-2S] iron-sulfur cluster + 2 5'-Deoxyadenosine + 2 Fe2+ + lipoate (protein bound) + 2 L-Methionine + NADH in the cytoplasm. Lipoate synthase (EC 2.8.1.8), encoded by HK20_01545.